# BANF1
Type: protein
Organism: Homo sapiens
Identifier: O75531
Protein name: Barrier-to-autointegration factor

Curated causal relations that act on it:
PPP4C (Serine/threonine-protein phosphatase 4 catalytic subunit) up-regulates BANF1 by dephosphorylation at Ser4 (sQKHRDFV).
  Evidence (PMID 16495336; Homo sapiens): Herein, we demonstrate we demonstrate that phosphorylation of ser4 and/or thr2/thr3 abrogates the interaction of baf with dna and reduces its interaction with the lem domain. We have identified the major phosphatase responsible for dephosphorylation of ser-4 to be protein phosphatase 4 catalytic subunit.
  Evidence (PMID 24265311; Homo sapiens): Herein, we demonstrate we demonstrate that phosphorylation of ser4 and/or thr2/thr3 abrogates the interaction of baf with dna and reduces its interaction with the lem domain. We have identified the major phosphatase responsible for dephosphorylation of ser-4 to be protein phosphatase 4 catalytic subunit.

VRK1 (Serine/threonine-protein kinase VRK1) down-regulates BANF1 by phosphorylation at Ser4 (sQKHRDFV), Thr2 (tTSQKHRD), Thr3 (tSQKHRDF).
  Evidence (PMID 16495336; Homo sapiens): We demonstrate that phosphorylation of ser4 and/or thr2/thr3 abrogates the interaction of baf with dna and reduces its interaction with the lem domain. Coexpression of vrk1 and gfp-baf greatly diminishes the association of baf with the nuclear chromatin/matrix and leads to its dispersal throughout the cell
  Evidence (PMID 16371512; Homo sapiens, HeLa cell): We demonstrate that phosphorylation of ser4 and/or thr2/thr3 abrogates the interaction of baf with dna and reduces its interaction with the lem domain. Coexpression of vrk1 and gfp-baf greatly diminishes the association of baf with the nuclear chromatin/matrix and leads to its dispersal throughout the cell
  Evidence (PMID 16495336; Homo sapiens): Herein, we demonstrate that b1, vrk1, and vrk2 efficiently phosphorylate the extreme n' terminus of the baf protein. We demonstrate that phosphorylation of ser4 and/or thr2/thr3 abrogates the interaction of baf with dna and reduces its interaction with the lem domain

VRK2 (Serine/threonine-protein kinase VRK2) down-regulates BANF1 by phosphorylation at Ser4 (sQKHRDFV), Thr3 (tSQKHRDF), Thr2 (tTSQKHRD).
  Evidence (PMID 16495336; Homo sapiens): We demonstrate that phosphorylation of ser4 and/or thr2/thr3 abrogates the interaction of baf with dna and reduces its interaction with the lem domain. Coexpression of vrk1 and gfp-baf greatly diminishes the association of baf with the nuclear chromatin/matrix and leads to its dispersal throughout the cell
  Evidence (PMID 16371512; Homo sapiens, HeLa cell): We demonstrate that phosphorylation of ser4 and/or thr2/thr3 abrogates the interaction of baf with dna and reduces its interaction with the lem domain. Coexpression of vrk1 and gfp-baf greatly diminishes the association of baf with the nuclear chromatin/matrix and leads to its dispersal throughout the cell
  Evidence (PMID 16495336; Homo sapiens): Herein, we demonstrate that b1, vrk1, and vrk2 efficiently phosphorylate the extreme n' terminus of the baf protein. We demonstrate that phosphorylation of ser4 and/or thr2/thr3 abrogates the interaction of baf with dna and reduces its interaction with the lem domain

VRK3 (Serine/threonine-protein kinase VRK3) down-regulates the activity of BANF1 by phosphorylation at Ser4 (sQKHRDFV).
  Evidence (PMID 25899223; in vitro): Although VRK3 has been regarded as a genuine pseudokinase from structural and biochemical studies, recent reports suggest that VRK3 acts as an active kinase as well as a signaling scaffold in cells. Here, we demonstrate that VRK3 phosphorylates the nuclear envelope protein barrier-to-autointegration factor (BAF) on Ser4. Ectopic expression of VRK3 induces the translocation of BAF from the nucleus to the cytoplasm. I